Automatic matches of the figure's words to Homo sapiens gene names (unchecked): MCU

Caption: The role of MCU in the control of skeletal muscle trophism and metabolism. Schematic representation of the effects of manipulation of MCU activity on mitochondrial metabolism and trophism of the skeletal muscle tissue. In physiological conditions, Ca2+ entry into mitochondria stimulates glucose and fatty acids utilization to produce energy through the TCA cycle, via the activity of pyruvate dehydrogenase (PDH) and fatty acid oxidation (FAO), respectively. The enhanced mitochondrial Ca2+ uptake by MCU overexpression promotes muscle fiber oxidative metabolism leading to muscle hypertrophy via Akt pathway activation and upregulation of PGC1α4. On the contrary, the reduction of Ca2+ entry in the mitochondria by MCU deletion induces muscle metabolism rewiring towards an increased FAO, provokes muscle atrophy, impairs exercise performance, and causes global metabolic alterations, leading to an enhanced liver and adipose tissue catabolism.
Paper: From the Identification to the Dissection of the Physiological Role of the Mitochondrial Calcium Uniporter: An Ongoing Story. Giorgia Pallafacchina, et al. Biomolecules. 2021 Jun;11(6):786. PMC8224590, F5
Pathway figure: From the Identification to the Dissection of the Physiological Role of the Mitochondrial Calcium Uniporter: An Ongoing Story
